A human signalling or metabolic network element (an asterisk marks a variant)

Definition:
Agalsidase -> GLA*

Steps:
1. Agalsidase ((Agalsidase alfa (USAN/INN), Agalsidase beta (INN))) activates GLA*.

Variants:
* 2717v1  GLA deficiency

Perturbants:
* D02784  Agalsidase alfa
* D03228  Agalsidase beta

Genes:
* GLA; galactosidase alpha (GeneID 2717)

This network is Replacement of deficient GLA.
KEGG network element N10015, Homo sapiens
Type: Drug target
